ATP synthase subunit delta (atpH, PA5557); also called ATP synthase F(1) sector subunit delta, F-type ATPase subunit delta, F-ATPase subunit delta

Organism: Pseudomonas aeruginosa PAO1
Location: Cell inner membrane; Peripheral membrane protein
General function: Involved in hydrogen ion transporting ATP synthase activity, rotational mechanism
Specific function: This protein is part of the stalk that links CF(0) to CF(1). It either transmits conformational changes from CF(0) to CF(1) or is implicated in proton conduction

Pathways
Oxidative phosphorylation (PW000919)

Reactions
ATP + H+[cytosol] + H2O <=> ADP + phosphate + H+[periplasm]

Metabolites
Adenosine triphosphate; ADP; Hydrogen ion; Phosphate; Water

Gene Ontology
Component: cell part; macromolecular complex; membrane; plasma membrane; protein complex; proton-transporting ATP synthase complex, catalytic core F(1); proton-transporting two-sector ATPase complex, catalytic domain
Function: cation transmembrane transporter activity; hydrogen ion transmembrane transporter activity; hydrogen ion transporting ATP synthase activity, rotational mechanism; inorganic cation transmembrane transporter activity; ion transmembrane transporter activity; monovalent inorganic cation transmembrane transporter activity; substrate-specific transmembrane transporter activity; transmembrane transporter activity; transporter activity
Process: ATP biosynthetic process; ATP synthesis coupled proton transport; cellular nitrogen compound metabolic process; metabolic process; nitrogen compound metabolic process; nucleobase, nucleoside and nucleotide metabolic process; nucleobase, nucleoside, nucleotide and nucleic acid metabolic process; nucleoside phosphate metabolic process; nucleotide metabolic process; purine nucleoside triphosphate biosynthetic process; purine nucleotide biosynthetic process; purine nucleotide metabolic process; purine ribonucleoside triphosphate biosynthetic process